Relations of Homo sapiens PIK3CG in Recon X, through Pathway Commons
These relations were computed from reaction records, so a cited paper may support only one of the underlying steps.

PIK3CG catalyses a step that follows the step catalysed by CDIPT [PMID 2425833, 7624799, 7628435, 7713498, 8110188, 8246984 and 5 more]; INPP5B [PMID 7624799, 7713498, 7721860, 7761412, 8246984, 9113989 and 5 more]; INPP5E [PMID 7624799, 7713498, 7721860, 7761412, 8246984, 9113989 and 5 more]; MTMR3 [PMID 7556092, 9043658, 9211928, 10358929, 11493657]; OCRL [PMID 7624799, 7713498, 7721860, 7761412, 8246984, 9113989 and 5 more]; PI4K2A [PMID 164238, 2174051, 7624799, 7713498, 8246984, 8662589 and 23 more]; PI4KB [PMID 164238, 2174051, 7624799, 7713498, 8246984, 8662589 and 10 more]; PIK3C2A [PMID 9043658, 9211928, 10358929, 11493657]; PIK3C2B [PMID 9043658, 9211928, 10358929, 11493657]; PIK3C2G [PMID 9043658, 9211928, 10358929, 11493657]; PIK3C3 [PMID 9043658, 9211928, 10358929, 11493657]; PIK3CA [PMID 9043658, 9211928, 10358929, 11493657]; PIP4K2A [PMID 164238, 1374684, 1381348, 2174051, 2466336, 2538472 and 133 more]; PIP4K2B [PMID 164238, 1374684, 1381348, 2174051, 2466336, 2833705 and 132 more]; PIP4K2C [PMID 164238, 1374684, 1381348, 2174051, 2466336, 2833705 and 132 more]; PIP5K1A [PMID 164238, 1374684, 1381348, 1652056, 2170402, 2174051 and 172 more]; PIP5K1B [PMID 164238, 1374684, 1381348, 1652056, 2174051, 2466336 and 175 more]; PIP5K1C [PMID 164238, 1374684, 1381348, 1652056, 2174051, 2466336 and 175 more]; PLD2 [PMID 3135804, 7624799, 7628435, 7713498, 8246984, 9113989 and 3 more]; SYNJ1 [PMID 7624799, 7713498, 7721860, 7761412, 8246984, 9113989 and 24 more]; SYNJ2 [PMID 7624799, 7713498, 7721860, 7761412, 8246984, 9113989 and 24 more].
PIK3CG catalyses a step that precedes the step catalysed by INPP5A [PMID 2174051, 7624799, 7713498, 8246984, 9113989, 10358929 and 2 more]; INPP5B [PMID 1718960, 2174051, 7624799, 7713498, 8246984, 9113989 and 4 more]; INPP5D [PMID 1374684, 1381348, 1652056, 2174051, 2466336, 2833705 and 169 more]; INPP5E [PMID 2174051, 7624799, 7713498, 8246984, 9113989, 10358929 and 4 more]; INPPL1 [PMID 1374684, 1381348, 1652056, 2174051, 2466336, 2833705 and 169 more]; MTMR3 [PMID 7556092, 9043658, 9211928, 10358929, 11493657]; PI4K2A [PMID 7624799, 7628435, 7713498, 8246984, 9043658, 9113989 and 7 more]; PI4KB [PMID 7624799, 7628435, 7713498, 8246984, 9043658, 9113989 and 7 more]; PIK3C2A [PMID 9043658, 9211928, 10358929, 11493657]; PIK3C2B [PMID 9043658, 9211928, 10358929, 11493657]; PIK3C2G [PMID 9043658, 9211928, 10358929, 11493657]; PIK3C3 [PMID 9043658, 9211928, 10358929, 11493657]; PIK3CA [PMID 9043658, 9211928, 10358929, 11493657]; PIK3CB [PMID 9043658, 9211928, 10358929, 11493657]; PIK3CD [PMID 9043658, 9211928, 10358929, 11493657]; PIK3R1 [PMID 9043658, 9211928, 10358929, 11493657]; PIK3R2 [PMID 9043658, 9211928, 10358929, 11493657]; PIK3R3 [PMID 9043658, 9211928, 10358929, 11493657]; PIP4K2A [PMID 2538472, 7624799, 7628435, 7713498, 8246984, 9043658 and 9 more]; PIP4K2B [PMID 7624799, 7628435, 7713498, 8246984, 9043658, 9113989 and 7 more]; PIP4K2C [PMID 7624799, 7628435, 7713498, 8246984, 9043658, 9113989 and 7 more]; PIP5K1A [PMID 1850246, 1851250, 2174884, 7624799, 7628435, 7713498 and 27 more]; PIP5K1B [PMID 1850246, 1851250, 2174884, 7624799, 7628435, 7713498 and 27 more]; PIP5K1C [PMID 1850246, 1851250, 2174884, 7624799, 7628435, 7713498 and 27 more]; SYNJ1 [PMID 2174051, 7624799, 7713498, 8246984, 8552192, 9113989 and 4 more].
PIK3CG catalyses a step that precedes the step catalysed by SYNJ2 [PMID 2174051, 7624799, 7713498, 8246984, 9113989, 9388224 and 4 more].
PIK3CG controls consumption of 1-phosphatidyl-1D-myo-inositol 3,5-bisphosphate(5-) [PMID 9043658, 9211928, 10358929, 11493657]; 1-phosphatidyl-1D-myo-inositol 4,5-bisphosphate [PMID 2174051, 7624799, 7713498, 8246984, 9113989, 12507995 and 2 more]; 1-phosphatidyl-1D-myo-inositol 4-phosphate(3-) [PMID 7624799, 7713498, 8246984, 9113989, 9337861, 9830063 and 1 more]; 1-phosphatidyl-1D-myo-inositol 5-phosphate(3-) [PMID 9043658, 9211928, 10358929, 11493657]; 1-phosphatidyl-1D-myo-inositol(1-) [PMID 7624799, 7628435, 7713498, 8246984, 9113989, 9337861 and 2 more].
PIK3CG controls production of 1-phosphatidyl-1D-myo-inositol 3,4,5-trisphosphate(7-) [PMID 1374684, 1381348, 2174051, 2466336, 2833705, 7543144 and 118 more]; 1-phosphatidyl-1D-myo-inositol 3,4-bisphosphate(5-) [PMID 7624799, 7713498, 8246984, 9113989, 9337861, 9830063 and 1 more]; 1-phosphatidyl-1D-myo-inositol 3,5-bisphosphate(5-) [PMID 9043658, 9211928, 10358929, 11493657]; 1-phosphatidyl-1D-myo-inositol 3-phosphate(3-) [PMID 7624799, 7628435, 7713498, 8246984, 9113989, 9337861 and 2 more]; 1-phosphatidyl-1D-myo-inositol 5-phosphate(3-) [PMID 9043658, 9211928, 10358929, 11493657].
PIK3CG is in a complex with HCST; PIK3R5 [PMID 10358071, 14681455, 20379207, 24587488].